MNXR150375: pentahomomethionine,[NADPH---hemoprotein reductase]:oxygen oxidoreductase

Reaction: CO2 (MNXM13) + (E)-8-(methylsulfanyl)octanal oxime (MNXM3521) + 2 [Oxidized NADPH---hemoprotein reductase] (MNXM729103) + 3 H2O (WATER) = 2 [Reduced NADPH---hemoprotein reductase] (MNXM728239) + Pentahomomethionine (MNXM730737) + 2 O2 (MNXM735438)
Not balanced or not checked.
EC numbers: 1.14.14.42 (homomethionine N-monooxygenase)

The same reaction in each source database:
- KEGG R08674 (pentahomomethionine,[NADPH---hemoprotein reductase]:oxygen oxidoreductase): Pentahomomethionine + 2 [Reduced NADPH---hemoprotein reductase] + 2 Oxygen <=> 8-Methylthiooctanaldoxime + 2 [Oxidized NADPH---hemoprotein reductase] + CO2 + 3 H2O
